Glutamate metabolism

Organism: Theileria parva Muguga
Source: Library of Apicomplexan Metabolic Pathways (LAMP)

Enzymes:
- Glutamate dehydrogenase (NAD-specific); EC Number: 1.4.1.2; Gene id: TP04_0883
- Glutamate dehydrogenase (NADP-specific); EC Number: 1.4.1.4; Gene id: Missing in annotation (Absent)
- Glutaminyl-peptide cyclotransferase; EC Number: 2.3.2.5; Gene id: Missing in annotation (Absent)
- Aspartate transaminase; EC Number: 2.6.1.1; Gene id: TP02_0046
- Hexosephosphate aminotransferase; EC Number: 2.6.1.16; Gene id: TP02_0935
- Glutamyl-tRNA synthetase; EC Number: 6.1.1.17; Gene id: TP01_0727
- Glutamyl-tRNA synthetase; EC Number: 6.1.1.17; Gene id: TP01_1053
- Glutaminyl-tRNA synthetase; EC Number: 6.1.1.18; Gene id: TP02_0322
- gamma-Glutamylcysteine synthetase; EC Number: 6.3.2.2; Gene id: TP03_0084
- Carbamoyl-phosphate synthase Glu synthesizing; EC Number: 6.3.5.5; Gene id: TP03_0048
- Glutamyl-tRNA(Gln) amidotransferase; EC Number: 6.3.5.7; Gene id: TP01_0031
- other listed genes: TP02_0970, TP02_0971, TP05_0054
- other listed genes: TP03_0936, TP03_0937, TP05_0058

Glutamate and glutamine are non-essential amino acids in both Toxoplasma gondii and Plasmodium falciparum as in humans, whereas glutamine is an essential amino acid utilised from host in Piroplasma species. This is because glutamine synthetase ezyme which catalyses glutamate to glutamine conversion is absent in these Piroplasma species. The favourable ecological niches of these parasites within hosts and the absence of parasitophorous vacuoles provide these parasites with the advantage of their ability to fulfil several amino acid requirements including asparagine, glutamine and proline from the host. The activity of aspartate transaminase enzyme of this pathway was assayed by Kiama et al in Theileria parva schizont and transamination of oxaloacetate with glutamate plays an important role in the carbon metabolism of this parasite [1].
List of genes annotated as tRNA-Glu in T. parva genome
List of genes annotated as tRNA-Gln in T. parva genome

Sources and fates of metabolites:
- substrate D-Fructose-6P, from Glycolysis
- product Oxaloacetate, used in Pyruvate metabolism, Tricarboxylic acid (TCA) cycle
- substrate Glutamine, from Host
- product 2-oxoglutarate, used in Tricarboxylic acid (TCA) cycle
- substrate gamma-glutamylcysteine, from Redox metabolism
- substrate Glucosamine-6P, from Aminosugars metabolism
- substrate Carbamoyl-P, from Pyrimidine metabolism
